Organism: Homo sapiens

Regulation collected from pathway and interaction resources:
- FOXP3 (Forkhead box protein P3) regulates transcription of [this gene product] [HTRIdb; PMID 20554955]

Intercellular roles and location: intracellular, receptor

Target: NLRC5
Identifier: Q86WI3
Protein name: Protein NLRC5